L10_leader regulon
Microcystis aeruginosa NIES-843, RegPrecise 3

Biological process: Ribosome biogenesis
Regulator family: RF00557
Regulog: L10_leader - Cyanobacteria
Regulator type: RNA regulatory element
Size: 1 genes in 1 operons
Method: comparative genomics reconstruction; positions are relative to the first gene's start codon

Regulated operons:
- rplJ. Element: TGAGGGACTGGCTTA... at -215 (score 43.4). Genes: rplJ (MAE_43870): 50S ribosomal protein L10.
